Organism: Pseudomonas aeruginosa PAO1
Location: Cytoplasmic Membrane

Protein: NasS (nasS, PA1786); also called nasF; nasS